Reactions of EC class 1.14.19 outside named pathways (BKMS-react) (part 2 of 2)

- sn-2 acyl-lipid omega-3 desaturase (ferredoxin) (EC 1.14.19.35): a linoleoyl-[glycerolipid] + 2 reduced ferredoxin [iron-sulfur] cluster + O2 + 2 H+ = an alpha-linolenoyl-[glycerolipid] + 2 oxidized ferredoxin [iron-sulfur] cluster + 2 H2O
   note: natural substrates, generic
   ids: BRENDA BR51390
- sn-2 acyl-lipid omega-3 desaturase (ferredoxin) (EC 1.14.19.35): a (7Z,10Z)-hexadeca-7,10-dienoyl-[glycerolipid] + 2 reduced ferredoxin [iron-sulfur] cluster + O2 + 2 H+ = a (7Z,10Z,13Z)-hexadeca-7,10,13-trienoyl-[glycerolipid] + 2 oxidized ferredoxin [iron-sulfur] cluster + 2 H2O
   note: natural substrates, generic
   ids: BRENDA BR51389
- sn-2 acyl-lipid omega-3 desaturase (ferredoxin) (EC 1.14.19.35): alpha-linoleoyl-[glycerolipid] + 2 reduced ferredoxin [iron-sulfur] cluster + O2 + 2 H+ = alpha-linolenoyl-[glycerolipid] + 2 oxidized ferredoxin [iron-sulfur] cluster + 2 H2O
   note: natural substrates, generic
   ids: BRENDA BS442271
- tryptophan 7-halogenase (EC 1.14.19.9): 6-chloro-L-tryptophan + FADH2 + chloride + O2 + H+ = 6,7-dichloro-L-tryptophan + FAD + 2 H2O
   note: natural substrates
   ids: BRENDA BS442221
- tetracycline 7-halogenase (EC 1.14.19.49): (4S)-tetracycline + FADH2 + chloride + O2 + H+ = 7-chloro-(4S)-tetracycline + FAD + 2 H2O
   note: natural substrates
   ids: BRENDA BS436219
- 1H-pyrrole-2-carbonyl-[peptidyl-carrier protein] chlorinase (EC 1.14.19.56): 1H-pyrrole-2-carbonyl-[PltL peptidyl-carrier protein] + FADH2 + chloride + O2 = 5-chloro-1H-pyrrole-2-carbonyl-[PltL peptidyl-carrier protein] + FAD + 2 H2O
   note: natural substrates
   ids: BRENDA BR52358
- 1H-pyrrole-2-carbonyl-[peptidyl-carrier protein] chlorinase (EC 1.14.19.56): 1H-pyrrole-2-carbonyl-[PltL peptidyl-carrier protein] + 2 FADH2 + 2 chloride + 2 O2 = 4,5-dichloro-1H-pyrrole-2-carbonyl-[PltL peptidyl-carrier protein] + 2 FAD + 4 H2O
   note: natural substrates
   ids: BRENDA BR52357
- 1H-pyrrole-2-carbonyl-[peptidyl-carrier protein] chlorinase (EC 1.14.19.56): 5-chloro-1H-pyrrole-2-carbonyl-[PltL peptidyl-carrier protein] + FADH2 + chloride + O2 = 4,5-dichloro-1H-pyrrole-2-carbonyl-[PltL peptidyl-carrier protein] + FAD + H2O
   note: natural substrates
   ids: BRENDA BR52359
- tryptophan 5-halogenase (EC 1.14.19.58): L-tryptophan + FADH2 + Br- + O2 + H+ = 5-bromo-L-tryptophan + FAD + 2 H2O
   note: natural substrates
   ids: BRENDA BS389070
- [peptidyl-carrier-protein SgcC2]-(3S)-beta-tyrosyl thioester 3-halogenase (EC 1.14.19.B8): S-(3S)-beta-tyrosyl-[peptidyl-carrier-protein SgcC2]-L-cysteine + FADH2 + Cl- + O2 + H+ = S-(S3)-3-chloro-beta-tyrosyl-[peptidyl-carrier-protein SgcC2]-L-cysteine + FAD + 2 H2O
   note: natural substrates
   ids: BRENDA BR51094
- 1H-pyrrole-2-carbonyl-[peptidyl-carrier protein] brominase (EC 1.14.19.57): 1H-pyrrole-2-carbonyl-[Bmp1 peptidyl-carrier protein] + 3 FADH2 + 3 bromide + 3 O2 = 3,4,5-tribromo-1H-pyrrole-2-carbonyl-[Bmp1 peptidyl-carrier protein] + 3 FAD + 6 H2O
   note: natural substrates, generic
   ids: BRENDA BR52360
- 1H-pyrrole-2-carbonyl-[peptidyl-carrier protein] brominase (EC 1.14.19.57): 4,5-dibromo-1H-pyrrole-2-carbonyl-[Bmp1 peptidyl-carrier protein] + FADH2 + bromide + O2 = 3,4,5-tribromo-1H-pyrrole-2-carbonyl-[Bmp1 peptidyl-carrier protein] + FAD + 2 H2O
   note: natural substrates, generic
   ids: BRENDA BR52363
- 1H-pyrrole-2-carbonyl-[peptidyl-carrier protein] brominase (EC 1.14.19.57): 5-bromo-1H-pyrrole-2-carbonyl-[Bmp1 peptidyl-carrier protein] + FADH2 + bromide + O2 = 4,5-dibromo-1H-pyrrole-2-carbonyl-[Bmp1 peptidyl-carrier protein] + FAD + 2 H2O
   note: natural substrates, generic
   ids: BRENDA BR52362
- 1H-pyrrole-2-carbonyl-[peptidyl-carrier protein] brominase (EC 1.14.19.57): 1H-pyrrole-2-carbonyl-[Bmp1 peptidyl-carrier protein] + FADH2 + bromide + O2 = 5-bromo-1H-pyrrole-2-carbonyl-[Bmp1 peptidyl-carrier protein] + FAD + 2 H2O
   note: natural substrates, generic
   ids: BRENDA BR52361
- indole 3-halogenase (EC 1.14.19.B10): indole + FADH2 + bromide + O2 + H+ = 3-bromoindole + FAD + 2 H2O
   note: natural substrates
   ids: BRENDA BR53058
- sn-1 stearoyl-lipid 9-desaturase (EC 1.14.19.28): 1-palmitoyl-2-acyl-[glycerolipid] + reduced ferredoxin [iron-sulfur] cluster + O2 + H+ = 1-palmitoleoyl-2-acyl-[glycerolipid] + oxidized ferredoxin [iron-sulfur] cluster + H2O
   note: natural substrates, generic
   ids: BRENDA BS442132
- stearoyl-[acyl-carrier-protein] 9-desaturase (EC 1.14.19.2): stearoyl-[acyl-carrier protein] + electron donor + O2 = oleoyl-[acyl-carrier protein] + electron acceptor + H2O
   note: natural substrates, generic, protein
   ids: BRENDA BS386697
- DELTA7-sterol 5(6)-desaturase (EC 1.14.19.20): 5alpha-cholestan-3beta-ol + ferrocytochrome b5 + H+ + O2 = cholest-5-en-3beta-ol + ferricytochrome b5 + 2 H2O
   note: natural substrates
   ids: BRENDA BS402385
- (S)-stylopine synthase (EC 1.14.19.64); (S)-nandinine synthase (EC 1.14.19.73): (R,S)-cheilanthifoline + [reduced NADPH-hemoprotein reductase] + O2 = (R,S)-stylopine + [oxidized NADPH-hemoprotein reductase] + H2O
   note: natural substrates, protein
   ids: BRENDA BS386005
- berbamunine synthase (EC 1.14.19.66): 2 (S)-N-methylcoclaurine + 2 (R)-N-methylcoclaurine + [reduced NADPH-hemoprotein reductase] + O2 = berbamunine + guattegaumerine + [oxidized NADPH-hemoprotein reductase] + H2O
   note: natural substrates, protein
   ids: BRENDA BS259654
- mycocyclosin synthase (EC 1.14.19.70): cyclo(L-tyrosyl-L-tyrosyl) + [reduced NADPH-hemoprotein reductase] + O2 = mycocyclosin + [oxidized NADPH-hemoprotein reductase] + 2 H2O
   note: natural substrates, protein
   ids: BRENDA BS442368
- stearoyl-CoA 9-desaturase (EC 1.14.19.1): stearoyl-CoA + AH2 + O2 = oleoyl-CoA + A + H2O
   note: natural substrates, generic
   ids: BRENDA BS287605
- sn-2 acyl-lipid omega-3 desaturase (ferredoxin) (EC 1.14.19.35): a linoleoyl-[glycerolipid] + 2 reduced ferredoxin + O2 + 2 H+ = an alpha-linolenoyl-[glycerolipid] + 2 oxidized ferredoxin + 2 H2O
   note: natural substrates
   ids: BRENDA BR51437
- sn-2 acyl-lipid omega-3 desaturase (ferredoxin) (EC 1.14.19.35): a (7Z,10Z)-hexadeca-7,10-dienoyl-[glycerolipid] + 2 reduced ferredoxin + O2 + 2 H+ = a (7Z,10Z,13Z)-hexadeca-7,10,13-trienoyl-[glycerolipid] + 2 oxidized ferredoxin + 2 H2O
   note: natural substrates
   ids: BRENDA BR51436
- stearoyl-[acyl-carrier-protein] 9-desaturase (EC 1.14.19.2): stearoyl-[acyl-carrier protein] + ferredoxin + O2 = oleoyl-[acyl-carrier protein] + oxidized ferredoxin + H2O
   note: natural substrates, protein
   ids: BRENDA BS386698
- sn-1 linoleoyl-lipid 6-desaturase (EC 1.14.19.46): linoleic acid + reduced ferredoxin [iron-sulfur] cluster + O2 + H+ = gamma-linolenic acid + oxidized ferredoxin [iron-sulfur] cluster + H2O
   note: natural substrates, generic
   ids: BRENDA BS432831
- plasmanylethanolamine desaturase (EC 1.14.19.77): O-1-alkyl-2-acyl-sn-glycero-3-phosphoethanolamine + electron donor + O2 = O-1-alk-1-enyl-2-acyl-sn-glycero-3-phosphoethanolamine + oxidized electron donor + H2O
   note: natural substrates, generic
   ids: BRENDA BS287935
- acyl-CoA 6-desaturase (EC 1.14.19.3): alpha-linoleoyl-CoA + AH2 + O2 = stearidonoyl-CoA + A + 2 H2O
   note: natural substrates, generic
   ids: BRENDA BS415592
- acyl-CoA 6-desaturase (EC 1.14.19.3): linoleoyl-CoA + AH2 + O2 = gamma-linolenoyl-CoA + A + 2 H2O
   note: natural substrates, generic
   ids: BRENDA BS415668
- stearoyl-CoA 9-desaturase (EC 1.14.19.1): stearoyl-acyl-carrier protein + AH2 + O2 = oleoyl-acyl-carrier protein + A + H2O
   note: natural substrates, generic
   ids: BRENDA BS287617
- plasmanylethanolamine desaturase (EC 1.14.19.77): O-1-alkyl-2-acyl-sn-glycero-3-phosphoethanolamine + AH2 + O2 = O-1-alk-1-enyl-2-acyl-sn-glycero-3-phosphoethanolamine + A + 2 H2O
   note: natural substrates, generic
   ids: BRENDA BS427497
- stearoyl-CoA 9-desaturase (EC 1.14.19.1): stearate + AH2 + O2 = oleate + A + 2 H2O
   note: natural substrates, generic
   ids: BRENDA BS287603
- acyl-CoA 6-desaturase (EC 1.14.19.3): alpha-linolenic acid + AH2 + O2 = octadec-6,9,12,15-tetraenoic acid + A + 2 H2O
   note: natural substrates, generic
   ids: BRENDA BS375042
- acyl-CoA 6-desaturase (EC 1.14.19.3): palmitate + AH2 + O2 = sapienate + A + H2O
   note: natural substrates, generic
   ids: BRENDA BS375228
- acyl-CoA 6-desaturase (EC 1.14.19.3): palmitic acid + AH2 + O2 = hexadec-6-enoic acid + A + H2O
   note: natural substrates, generic
   ids: BRENDA BS375229
- cholesterol 7-desaturase (EC 1.14.19.21): 22-cholesten-3beta-ol + NADH + H+ = 7,22-cholestadiene-3beta-ol + NAD+ + H2O
   note: natural substrates
   ids: BRENDA BS432600
- cholesterol 7-desaturase (EC 1.14.19.21): 5alpha-cholestan-3beta-ol + O2 + NADH + H+ = 5alpha-cholest-7-en-3beta-ol + NAD+ + H2O
   note: natural substrates
   ids: BRENDA BS432633
- cholesterol 7-desaturase (EC 1.14.19.21): cholestan-3beta-ol + NADH + H+ = 7-cholesten-3beta-ol + NAD+ + H2O
   note: natural substrates
   ids: BRENDA BS432740
- cholesterol 7-desaturase (EC 1.14.19.21): 5alpha-cholest-22-en-3beta-ol + O2 + NADH + H+ = 5alpha-cholesta-7,22-dien-3beta-ol + NAD+ + H2O
   note: natural substrates
   ids: BRENDA BS432631
- cholesterol 7-desaturase (EC 1.14.19.21): cholesta-5,22-dien-3beta-ol + O2 + NADH + H+ = cholesta-5,7,22-trien-3beta-ol + NAD+ + H2O
   note: natural substrates
   ids: BRENDA BS432738
- biflaviolin synthase (EC 1.14.19.69): 4 flaviolin + 4 reduced ferredoxin [iron-sulfur] cluster + 4 H+ + O2 = 3,3'-biflaviolin + 3,8'-biflaviolin + 4 oxidized ferredoxin [iron-sulfur] cluster + 4 H2O
   note: natural substrates, generic
   ids: BRENDA BS397180
- cholesterol 7-desaturase (EC 1.14.19.21): 22-cholesten-3beta-ol + NADPH + H+ = 7,22-cholestadiene-3beta-ol + NADP+ + H2O
   note: natural substrates
   ids: BRENDA BS432601
- plasmanylethanolamine desaturase (EC 1.14.19.77): alkyl ether plasmanylethanolamine + NADPH + O2 = vinyl ether phosphatidylethanolamine + NADP+ + H2O
   note: natural substrates, generic
   ids: BRENDA BS448427
- cholesterol 7-desaturase (EC 1.14.19.21): 5alpha-cholestan-3beta-ol + O2 + NADPH + H+ = 5alpha-cholest-7-en-3beta-ol + NADP+ + H2O
   note: natural substrates
   ids: BRENDA BS432634
- cholesterol 7-desaturase (EC 1.14.19.21): cholesterol + O2 + NADH + H+ = cholesta-5,7-dien-3beta-ol + NADP+ + H2O
   note: natural substrates
   ids: BRENDA BS432743
- pentalenolactone synthase (EC 1.14.19.8): pentalenolactone F + O2 + NADPH + H+ = pentalenolactone + NADP+ + H2O
   note: natural substrates
   ids: BRENDA BS427499
- sterol 22-desaturase (EC 1.14.19.41): 24-methylcholesterol + NADPH + H+ + O2 = brassicasterol + NADP+ + H2O
   note: natural substrates
   ids: BRENDA BS432602
- cholesterol 7-desaturase (EC 1.14.19.21): cholestan-3beta-ol + NADPH + H+ = 7-cholesten-3beta-ol + NADP+ + H2O
   note: natural substrates
   ids: BRENDA BS432741
- cholesterol 7-desaturase (EC 1.14.19.21): 5alpha-cholest-22-en-3beta-ol + O2 + NADPH + H+ = 5alpha-cholesta-7,22-dien-3beta-ol + NADP+ + H2O
   note: natural substrates
   ids: BRENDA BS432632
- cholesterol 7-desaturase (EC 1.14.19.21): cholesta-5,22-dien-3beta-ol + O2 + NADPH + H+ = cholesta-5,7,22-trien-3beta-ol + NADP+ + H2O
   note: natural substrates
   ids: BRENDA BS432739
- linoleoyl-lipid DELTA9 conjugase (EC 1.14.19.14): linoleoyl-[glycerolipid] + reduced acceptor + O2 = (8E,10E,12Z)-octadeca-8,10,12-trienoyl-[glycerolipid] + acceptor + H2O
   note: natural substrates, generic
   ids: BRENDA BS432837
- linoleoyl-lipid DELTA9 conjugase (EC 1.14.19.14): a linoleoyl-[glycerolipid] + reduced acceptor + O2 = an (8E,10E,12Z)-octadeca-8,10,12-trienoyl-[glycerolipid] + acceptor + 2 H2O
   note: natural substrates, generic
   ids: BRENDA BR51365
- acyl-[acyl-carrier-protein] 4-desaturase (EC 1.14.19.11): palmitoyl-[acyl-carrier protein] + reduced acceptor + O2 = (4Z)-hexadec-4-enoyl-[acyl-carrier protein] + acceptor + H2O
   note: natural substrates, generic, protein
   ids: BRENDA BS432893
- acyl-[acyl-carrier-protein] 4-desaturase (EC 1.14.19.11): palmitoleoyl-[acyl-carrier protein] + reduced acceptor + O2 = (4Z,9Z)-hexadec-4,9-dienoyl-[acyl-carrier protein] + acceptor + H2O
   note: natural substrates, generic, protein
   ids: BRENDA BS432892
- acyl-[acyl-carrier-protein] 4-desaturase (EC 1.14.19.11): oleoyl-[acyl-carrier protein] + reduced acceptor + O2 = (4Z,9Z)-octadec-4,9-dienoyl-[acyl-carrier protein] + acceptor + H2O
   note: natural substrates, generic, protein
   ids: BRENDA BS432880
- acyl-CoA (9+3)-desaturase (EC 1.14.19.6): stearolic acid + reduced acceptor + O2 = trans-12-octadecen-9-ynoic acid + acceptor + H2O
   note: natural substrates, generic
   ids: BRENDA BS432957
- acyl-CoA 11-(Z)-desaturase (EC 1.14.19.5): myristoyl-CoA + reduced acceptor + O2 = (Z)-11-tetradecenoyl-CoA + acceptor + 2 H2O
   note: natural substrates, generic
   ids: BRENDA BS186807
- stearoyl-[acyl-carrier-protein] 9-desaturase (EC 1.14.19.2): stearoyl-[acyl-carrier protein] + electron donor + O2 = oleoyl-[acyl-carrier protein] + acceptor + H2O
   note: natural substrates, generic, protein
   ids: BRENDA BS370242
- stearoyl-[acyl-carrier-protein] 9-desaturase (EC 1.14.19.2): stearoyl-[acyl-carrier protein] + reduced acceptor + O2 = oleoyl-[acyl-carrier protein] + acceptor + H2O
   note: natural substrates, generic, protein
   ids: BRENDA BS287984
- acyl-lipid (11-3)-desaturase (EC 1.14.19.4): sphinganine + reduced acceptor + O2 = DELTA8-sphingenine + acceptor + 2 H2O
   note: natural substrates, generic
   ids: BRENDA BS394993
- acyl-CoA 11-(Z)-desaturase (EC 1.14.19.5): stearoyl-CoA + reduced acceptor + O2 = oleoyl-CoA + acceptor + 2 H2O
   note: natural substrates, generic
   ids: BRENDA BS375306
- acyl-CoA (9+3)-desaturase (EC 1.14.19.6): oleoyl-CoA + reduced acceptor + O2 = 9,12-octadecadienoyl-CoA + acceptor + 2 H2O
   note: natural substrates, generic
   ids: BRENDA BS394941
- acyl-CoA 11-(E)-desaturase (EC 1.14.19.24): myristoyl-CoA + reduced acceptor + O2 = (E)-11-tetradecenoyl-CoA + acceptor + 2 H2O
   note: natural substrates, generic
   ids: BRENDA BS186806
- sn-1 oleoyl-lipid 12-desaturase (EC 1.14.19.45); acyl-CoA (9+3)-desaturase (EC 1.14.19.6): cis-9-octadecenoic acid + reduced acceptor + O2 = cis,cis-9,12-octadecadienoic acid + acceptor + 2 H2O
   note: natural substrates, generic
   ids: BRENDA BS375093
- acyl-lipid (11-3)-desaturase (EC 1.14.19.4): phytosphinganine + reduced acceptor + O2 = DELTA8-phytosphingenine + acceptor + H2O
   note: natural substrates, generic
   ids: BRENDA BS394955
- acyl-CoA (9+3)-desaturase (EC 1.14.19.6): eicosenoic acid + reduced acceptor + O2 = 20:2DELTA11,14 + acceptor + H2O
   note: natural substrates, generic
   ids: BRENDA BS432786
- sphingolipid 4-desaturase (EC 1.14.19.17): dihydroceramide + reduced acceptor + O2 + H+ = (4E)-sphing-4-enine ceramide + acceptor + H2O
   note: natural substrates, generic
   ids: BRENDA BS432768
- acyl-CoA 11-(Z)-desaturase (EC 1.14.19.5): long-chain acyl-CoA + reduced acceptor + O2 = DELTA11-acyl-CoA + acceptor + 2 H2O
   note: natural substrates, generic
   ids: BRENDA BR48582
- acyl-CoA (9+3)-desaturase (EC 1.14.19.6): oleoyl-CoA + reduced acceptor + O2 = octadec-9,11-dienoyl-CoA + acceptor + 2 H2O
   note: natural substrates, generic
   ids: BRENDA BS375222
- acyl-CoA 11-(Z)-desaturase (EC 1.14.19.5): palmitic acid + reduced acceptor + O2 = hexadec-11-enoic acid + acceptor + 2 H2O
   note: natural substrates, generic
   ids: BRENDA BS375230
- acyl-CoA (9+3)-desaturase (EC 1.14.19.6): oleoyl-CoA + 2 reduced acceptor + O2 + 2 H+ = linoleoyl-CoA + 2 acceptor + 2 H2O
   note: natural substrates, generic
   ids: BRENDA BS442501
- acyl-lipid DELTA12-acetylenase (EC 1.14.19.39): linoleate + reduced acceptor + O2 = crepenynate + acceptor + H2O
   note: natural substrates, generic
   ids: BRENDA BS375174
- acyl-lipid (11-3)-desaturase (EC 1.14.19.4): DELTA4-sphingenine + reduced acceptor + O2 = DELTA4,8-sphingadienine + acceptor + 2 H2O
   note: natural substrates, generic
   ids: BRENDA BS394827
- acyl-lipid DELTA6-acetylenase (EC 1.14.19.38): gamma-linolenoyl-[glycerolipid] + ferrocytochrome b5 + O2 + H+ = (9Z,12Z)-octadeca-9,12-dien-6-ynoyl-[glycerolipid] + ferricytochrome b5 + H2O
   note: natural substrates
   ids: BRENDA BS432807
- acyl-lipid DELTA12-acetylenase (EC 1.14.19.39): linoleoyl-[glycerolipid] + 2 ferrocytochrome b5 + O2 + 2 H+ = crepenynyl-[glycerolipid] + 2 ferricytochrome b5 + 2 H2O
   note: natural substrates
   ids: BRENDA BR29159
- acyl-lipid DELTA6-acetylenase (EC 1.14.19.38): stearidonoyl-[glycerolipid] + ferrocytochrome b5 + O2 + H+ = (9Z,12Z,15Z)-octadeca-9,12,15-trien-6-ynoyl-[glycerolipid] + ferricytochrome b5 + H2O
   note: natural substrates
   ids: BRENDA BS432956
- acyl-lipid (9-3)-desaturase (EC 1.14.19.47): a linoleoyl-[glycerolipid] + 2 ferrocytochrome b5 + O2 + 2 H+ = a gamma-linolenoyl-[glycerolipid] + ferricytochrome b5 + 2 H2O
   note: natural substrates
   ids: BRENDA BR51513
- acyl-lipid (11-3)-desaturase (EC 1.14.19.4): an (11Z,14Z)-icosa-11,14-dienoyl-[glycerolipid] + 2 ferrocytochrome b5 + O2 + 2 H+ = an (8Z,11Z,14Z)-icosa-8,11,14-trienoyl-[glycerolipid] + 2 ferricytochrome b5 + 2 H2O
   note: natural substrates
   ids: BRENDA BR48581
- acyl-lipid (11-3)-desaturase (EC 1.14.19.4): an (11Z,14Z,17Z)-icosa-11,14,17-trienoyl-[glycerolipid] + 2 ferrocytochrome b5 + O2 + 2 H+ = an (8Z,11Z,14Z,17Z)-icosa-8,11,14,17-tetraenoyl-[glycerolipid] + 2 ferricytochrome b5 + 2 H2O
   note: natural substrates
   ids: BRENDA BR51498
- acyl-lipid (9-3)-desaturase (EC 1.14.19.47): an alpha-linolenoyl-[glycerolipid] + 2 ferrocytochrome b5 + O2 + 2 H+ = a stearidonoyl-[glycerolipid] + ferricytochrome b5 + 2 H2O
   note: natural substrates
   ids: BRENDA BR51512
- acyl-lipid (7-3)-desaturase (EC 1.14.19.31): a (7Z,10Z,13Z,16Z)-docosa-7,10,13,16-tetraenoyl-[glycerolipid] + 2 ferrocytochrome b5 + O2 + 2 H+ = a (4Z,7Z,10Z,13Z,16Z)-docosa-4,7,10,13,16-pentaenoyl-[glycerolipid] + 2 ferricytochrome b5 + 2 H2O
   note: natural substrates
   ids: BRENDA BR51382
- acyl-lipid (7-3)-desaturase (EC 1.14.19.31): a (7Z,10Z,13Z,16Z,19Z)-docosa-7,10,13,16,19-pentaenoyl-[glycerolipid] + 2 ferrocytochrome b5 + O2 + 2 H+ = a (4Z,7Z,10Z,13Z,16Z,19Z)-docosa-4,7,10,13,16,19-hexaenoyl-[glycerolipid] + 2 ferricytochrome b5 + 2 H2O
   note: natural substrates
   ids: BRENDA BR51381
- acyl-lipid (8-3)-desaturase (EC 1.14.19.30): an (8Z,11Z,14Z)-icosa-8,11,14-trienoyl-[glycerolipid] + 2 ferrocytochrome b5 + O2 + 2 H+ = a (5Z,8Z,11Z,14Z)-icosatetra-5,8,11,14-tetraenoyl-[glycerolipid] + 2 ferricytochrome b5 + 2 H2O
   note: natural substrates
   ids: BRENDA BR51379
- acyl-lipid (8-3)-desaturase (EC 1.14.19.30): an (8Z,11Z,14Z,17Z)-icosa-8,11,14,17-tetraenoyl-[glycerolipid] + 2 ferrocytochrome b5 + O2 + 2 H+ = a (5Z,8Z,11Z,14Z,17Z)-icosa-5,8,11,14,17-pentaenoyl-[glycerolipid] + 2 ferricytochrome b5 + 2 H2O
   note: natural substrates
   ids: BRENDA BR51380
- acyl-lipid (8-3)-desaturase (EC 1.14.19.30): (8Z,11Z,14Z,17Z)-icosa-8,11,14,17-tetraenoyl-[glycerolipid] + ferrocytochrome b5 + O2 + H+ = (5Z,8Z,11Z,14Z,17Z)-icosa-5,8,11,14,17-pentaenoyl-[glycerolipid] + ferricytochrome b5 + H2O
   note: natural substrates
   ids: BRENDA BS432540
- linoleoyl-lipid DELTA12 conjugase (11E,13Z-forming) (EC 1.14.19.16): linoleoyl-[glycerolipid] + ferrocytochrome b5 + O2 + H+ = (9Z,11E,13Z)-octadeca-9,11,13-trienoyl-[glycerolipid] + ferricytochrome b5 + H2O
   note: natural substrates
   ids: BRENDA BS432833
- linoleoyl-lipid DELTA12 conjugase (11E,13Z-forming) (EC 1.14.19.16): a linoleoyl-[glycerolipid] + 2 ferrocytochrome b5 + O2 + 2 H+ = a (9Z,11E,13Z)-octadeca-9,11,13-trienoyl-[glycerolipid] + 2 ferricytochrome b5 + 2 H2O
   note: natural substrates
   ids: BRENDA BR51367
- acyl-lipid (9+3)-(E)-desaturase (EC 1.14.19.34): a palmitoleoyl-[glycerolipid] + 2 ferrocytochrome b5 + O2 + 2 H+ = a (9Z,12E)-hexadeca-9,12-dienoyl-[glycerolipid] + 2 ferricytochrome b5 + 2 H2O
   note: natural substrates
   ids: BRENDA BR51388
- acyl-lipid (9+3)-(E)-desaturase (EC 1.14.19.34): an oleoyl-[glycerolipid] + 2 ferrocytochrome b5 + O2 + 2 H+ = a (9Z,12E)-octadeca-9,12-dienoyl-[glycerolipid] + 2 ferricytochrome b5 + 2 H2O
   note: natural substrates
   ids: BRENDA BR51387
- DELTA12 acyl-lipid conjugase (11E,13E-forming) (EC 1.14.19.33): a linoleoyl-[glycerolipid] + 2 ferrocytochrome b5 + O2 + 2 H+ = an alpha-eleostearoyl-[glycerolipid] + 2 ferricytochrome b5 + 2 H2O
   note: natural substrates
   ids: BRENDA BR51385
- DELTA12 acyl-lipid conjugase (11E,13E-forming) (EC 1.14.19.33): a gamma-linolenoyl-[glycerolipid] + 2 ferrocytochrome b5 + O2 + 2 H+ = an alpha-parinaroyl-[glycerolipid] + 2 ferricytochrome b5 + 2 H2O
   note: natural substrates
   ids: BRENDA BR51386
- acyl-lipid DELTA6-acetylenase (EC 1.14.19.38): a gamma-linolenoyl-[glycerolipid] + 2 ferrocytochrome b5 + O2 + 2 H+ = a (9Z,12Z)-octadeca-9,12-dien-6-ynoyl-[glycerolipid] + 2 ferricytochrome b5 + 2 H2O
   note: natural substrates
   ids: BRENDA BR51502
- acyl-lipid DELTA6-acetylenase (EC 1.14.19.38): a stearidonoyl-[glycerolipid] + 2 ferrocytochrome b5 + O2 + 2 H+ = a (9Z,12Z,15Z)-octadeca-9,12,15-trien-6-ynoyl-[glycerolipid] + 2 ferricytochrome b5 + 2 H2O
   note: natural substrates
   ids: BRENDA BR51503
- cis-DELTA13 desaturase (EC 1.14.19.B9): octadec-9-ynoyl-[glycerolipid] + 2 ferrocytochrome b5 + O2 + 2 H+ = (13Z)-octadecen-13-en-9-ynoyl-[glycerolipid] + 2 ferricytochrome b5 + 2 H2O
   note: natural substrates
   ids: BRENDA BR51550
- acyl-lipid (8-3)-desaturase (EC 1.14.19.30): (8Z,11Z,14Z)-eicosa-8,11,14-trienoyl-[glycerolipid] + ferrocytochrome b5 + O2 + H+ = (5Z,8Z,11Z,14Z)-eicosatetra-5,8,11,14-tetraenoyl-[glycerolipid] + ferricytochrome b5 + H2O
   note: natural substrates
   ids: BRENDA BS432535
- acyl-lipid (8-3)-desaturase (EC 1.14.19.30): (8Z,11Z,14Z,17Z)-eicosa-8,11,14,17-tetraenoyl-[glycerolipid] + ferrocytochrome b5 + O2 + H+ = (5Z,8Z,11Z,14Z,17Z)-eicosa-5,8,11,14,17-pentaenoyl-[glycerolipid] + ferricytochrome b5 + H2O
   note: natural substrates
   ids: BRENDA BS432538
- acyl-lipid (9-3)-desaturase (EC 1.14.19.47): linoleoyl-[glycerolipid] + ferrocytochrome b5 + O2 + H+ = gamma-linolenoyl-[glycerolipid] + ferricytochrome b5 + H2O
   note: natural substrates
   ids: BRENDA BS432835
- acyl-lipid (9-3)-desaturase (EC 1.14.19.47): alpha-linolenoyl-[glycerolipid] + ferrocytochrome b5 + O2 + H+ = stearidonoyl-[glycerolipid] + ferricytochrome b5 + H2O
   note: natural substrates
   ids: BRENDA BS432658
- sphingolipid 8-(E/Z)-desaturase (EC 1.14.19.29): (4R)-4-hydroxysphinganine ceramide + ferrocytochrome b5 + O2 + H+ = (4R,8E)-4-hydroxysphing-8-enine ceramide + (4R,8Z)-4-hydroxysphing-8-enine ceramide + ferricytochrome b5 + H2O
   note: natural substrates
   ids: BRENDA BS432531
- sphingolipid 8-(E/Z)-desaturase (EC 1.14.19.29): phytosphinganine + 2 ferrocytochrome b5 + O2 + 2 H+ = (4R,8Z)-4-hydroxy-8-sphingenine + 2 ferricytochrome b5 + 2 H2O
   note: natural substrates, generic
   ids: BRENDA BS431104
- sphingolipid 8-(E/Z)-desaturase (EC 1.14.19.29): sphinganine + ferrocytochrome b5 + O2 + H+ = 8-sphingenine + ferricytochrome b5 + H2O
   note: natural substrates
   ids: BRENDA BS432951
- sphingolipid 8-(E/Z)-desaturase (EC 1.14.19.29): sphinganine ceramide + ferrocytochrome b5 + O2 + H+ = 8-sphingenine ceramide + ferricytochrome b5 + H2O
   note: natural substrates
   ids: BRENDA BS432953
- sphingolipid 8-(E/Z)-desaturase (EC 1.14.19.29): C18-phytosphinganine + ferrocytochrome b5 + O2 + H+ = C18-8-phytosphingenine + ferricytochrome b5 + H2O
   note: natural substrates
   ids: BRENDA BS432720
- sphingolipid 8-(E/Z)-desaturase (EC 1.14.19.29): C20-phytosphinganine + ferrocytochrome b5 + O2 + H+ = DELTA8-trans/cis-C-20-phytosphingenine + ferricytochrome b5 + H2O
   note: natural substrates
   ids: BRENDA BS432723
- acyl-lipid (7-3)-desaturase (EC 1.14.19.31): docosa-7,10,13,16,19-pentaenoic acid + 2 ferrocytochrome b5 + O2 + 2 H+ = docosa-4,7,10,13,16,19-hexaenoic acid + 2 ferricytochrome b5 + 2 H2O
   note: natural substrates
   ids: BRENDA BS432776
- sphingolipid 10-desaturase (EC 1.14.19.19): cerebroside B + 2 ferrocytochrome b5 + O2 + 2 H+ = fusaruside + 2 ferricytochrome b5 + 2 H2O
   note: natural substrates
   ids: BRENDA BS442351
- DELTA7-sterol 5(6)-desaturase (EC 1.14.19.20): 5alpha-cholest-22-en-3beta-ol + ferrocytochrmoe b5 + H+ + O2 = cholesta-5,22-dien-3beta-ol + ferricytochrome b5 + 2 H2O
   note: natural substrates
   ids: BRENDA BS402382
- acyl-[acyl-carrier-protein] 6-desaturase (EC 1.14.19.26): alpha-linolenic acid + ferrocytochrome b5 + O2 + H+ = stearidonic acid + ferricytochrome b5 + H2O
   note: natural substrates
   ids: BRENDA BS432655
- sphingolipid 8-(E/Z)-desaturase (EC 1.14.19.29): (E)-sphing-4-enine + ferrocytochrome b5 + O2 + H+ = (4E,8E)-sphinga-4,8-dienine + ferricytochrome b5 + H2O
   note: natural substrates
   ids: BRENDA BS432552
- acyl-lipid omega-6 desaturase (cytochrome b5) (EC 1.14.19.22): palmitoyl-[glycerolipid] + ferrocytochrome b5 + O2 + H+ = hexadecadienoyl-[glycerolipid] + ferricytochrome b5 + H2O
   note: natural substrates, generic
   ids: BRENDA BS432894
- sphingolipid 8-(E/Z)-desaturase (EC 1.14.19.29): phytosphinganine + 2 ferrocytochrome b5 + O2 + 2 H+ = (4R,8E)-4-hydroxy-8-sphingenine + 2 ferricytochrome b5 + 2 H2O
   note: natural substrates, generic
   ids: BRENDA BS431103
- acyl-CoA 11-(E)-desaturase (EC 1.14.19.24); acyl-CoA 11-(Z)-desaturase (EC 1.14.19.5): myristate + 2 ferrocytochrome b5 + O2 + 2 H+ = (Z)-11-tetradecenoate + (E)-11-tetradecenoate + 2 ferricytochrome b5 + 2 H2O
   note: natural substrates
   ids: BRENDA BS442478
- acyl-CoA 11-(E)-desaturase (EC 1.14.19.24): myristate + 2 ferrocytochrome b5 + O2 + 2 H+ = (11E)-11-tetradecenoate + 2 ferricytochrome b5 + 2 H2O
   note: natural substrates
   ids: BRENDA BS442477
- DELTA7-sterol 5(6)-desaturase (EC 1.14.19.20): 5alpha-cholesta-7,22-dien-3beta-ol + ferrocytochrome b5 + H+ + O2 = cholesta-5,7,22-trien-3beta-ol + ferricytochrome b5 + 2 H2O
   note: natural substrates
   ids: BRENDA BS402383